Relations of Homo sapiens ABCE1 in Comparative Toxicogenomics Database, through Pathway Commons
Pathway Commons computed the links between genes from records about chemicals. Many just mean that two genes share a chemical or a treatment in the cited papers.

ABCE1 has its expression controlled by EGF [PMID 24758408]; FGF2 [PMID 37664457].
ABCE1 has its state changed by OGA.
ABCE1 is affected by (-)-epigallocatechin 3-gallate [PMID 22079256]; 1-nitropyrene [PMID 19041380]; 17beta-estradiol [PMID 24758408, 31614463]; 2,3,7,8-tetrachlorodibenzodioxine [PMID 21570461, 22298810]; 2-methylcholine [PMID 21179406]; Bisphenol B [PMID 34186270]; Docetaxel [PMID 19944135]; acrolein [PMID 32699268]; all-trans-retinoic acid [PMID 16140955, 23724009, 33167477]; alpha-pinene [PMID 32699268]; aristolochic acid A [PMID 33212167]; atrazine [PMID 22378314]; beta-naphthoflavone [PMID 32858204]; bisphenol A [PMID 31675489, 37567409]; bisphenol F [PMID 31601247, 34186270]; cisplatin [PMID 27392435]; clozapine [PMID 34122009]; coumestrol [PMID 19167446]; decabromodiphenyl ether [PMID 31675489]; dicrotophos [PMID 28302478]; doxorubicin [PMID 29803840]; enzyme inhibitor [PMID 23301498]; ethyl methanesulfonate [PMID 23649840]; hexadecanoic acid [PMID 24651439]; ivermectin [PMID 32959892].
ABCE1 is affected by methyl methanesulfonate [PMID 23649840]; methylparaben [PMID 31745603]; ozone [PMID 32699268]; paracetamol [PMID 21420995, 25704631, 33387578]; perfluorononanoic acid [PMID 32588087]; pinosylvin [PMID 23333577]; potassium chromate [PMID 22079256]; ribonucleotide; silicon dioxide [PMID 25895662]; succimer [PMID 26378955]; sunitinib [PMID 31533062]; thiophenes [PMID 16140955]; urethane [PMID 28818685]; valproic acid [PMID 23179753, 27188386]; volatile organic compound [PMID 32699268].